Pathway: N-acetylmuramate degradation
Organism: Bacillus licheniformis (strain ATCC 14580 / DSM 13 / JCM 2505 / CCUG 7422 / NBRC 12200 / NCIMB 9375 / NCTC 10341 / NRRL NRS-1264 / Gibson 46)

Class: Amino-sugar metabolism

Member: N-acetylmuramic acid 6-phosphate etherase 1, gene murQ1 (BLi00191), UniProt Q65P54, EC 4.2.1.126
  N-acetyl-D-muramate 6-phosphate + H2O = N-acetyl-D-glucosamine 6-phosphate + (R)-lactate [RHEA:26410]
  Evidence for the pathway: by sequence model
Member: N-acetylmuramic acid 6-phosphate etherase 2, gene murQ2 (BLi04351), UniProt Q65CQ5, EC 4.2.1.126
  N-acetyl-D-muramate 6-phosphate + H2O = N-acetyl-D-glucosamine 6-phosphate + (R)-lactate [RHEA:26410]
  Evidence for the pathway: by sequence model
